Ortholog: membrane fusion protein, multidrug efflux system
KEGG ortholog K21137
Symbol: triB

Functional classification
KEGG Orthology (KO) > Brite Hierarchies > Protein families: signaling and cellular processes > Transporters
Transporters > Other transporters > Accessory factors involved in transport

Genes in model organisms
Pseudomonas aeruginosa PAO1: PA0157

Cross-references
COG: COG0845
TC: 8.A.1 2.A.6.2.27

References
Mima T et al. Identification and characterization of TriABC-OpmH, a triclosan efflux pump of Pseudomonas aeruginosa requiring two membrane fusion proteins. J Bacteriol 189:7600-9 (2007) PMID:17720796
